Kinetic measurements of one enzymatic reaction
Arabidopsis thaliana: aspartate transaminase (EC 2.6.1.1), PAT (Q9SIE1). Source: Prephenate aminotransferase directs plant phenylalanine biosynthesis via arogenate (PMID 21102469).
  - reverse direction; cofactor Pyridoxal phosphate; recombinant; pH 8, 37 °C; kcat/Km(Prephenate) 1.31e+04 ± 1800 M^-1 s^-1, concentration(Pyridoxal phosphate) 0.0002 M, Km(Prephenate) 0.000355 ± 2.1e-05 M, concentration(Prephenate) 0 to 0.00375 M, concentration(L-Aspartate) 0.02 M, Vmax 8.86e-05 ± 7.5e-06 mol s^-1 g^-1, concentration(unknown compound) 0.002 mg/ml, kcat 4.6 ± 0.4 s^-1
  - reverse direction; cofactor Pyridoxal phosphate; rate law Michaelis-Menten; recombinant; pH 8, 37 °C; Vmax 7.01e-05 ± 9.9e-06 mol s^-1 g^-1, concentration(unknown compound) 0.002 mg/ml, concentration(Prephenate) 0.003 M, concentration(Pyridoxal phosphate) 0.0002 M, kcat 3.6 ± 0.5 s^-1, kcat/Km(L-Aspartate) 1300 ± 100 M^-1 s^-1, Km(L-Aspartate) 0.00284 ± 0.000188 M
Petunia hybrida: aspartate transaminase (EC 2.6.1.1), PPA-AT (E9L7A5). Source: Prephenate aminotransferase directs plant phenylalanine biosynthesis via arogenate (PMID 21102469).
  - reverse direction; cofactor Pyridoxal phosphate; recombinant; pH 8, 37 °C; concentration(Prephenate) 0 to 0.00375 M, concentration(unknown compound) 0.0016 mg/ml, kcat 6.1 ± 0.2 s^-1, Km(Prephenate) 0.000317 ± 1.9e-05 M, concentration(Pyridoxal phosphate) 0.0002 M, Vmax 0.0001156 ± 3.8e-06 mol s^-1 g^-1, concentration(L-Aspartate) 0.02 M, kcat/Km(Prephenate) 1.95e+04 ± 1700 M^-1 s^-1
  - reverse direction; cofactor Pyridoxal phosphate; rate law Michaelis-Menten; recombinant; pH 8, 37 °C; kcat/Km(L-Aspartate) 1300 ± 100 M^-1 s^-1, concentration(unknown compound) 0.0016 mg/ml, kcat 4.3 ± 0.2 s^-1, concentration(Pyridoxal phosphate) 0.0002 M, concentration(Prephenate) 0.003 M, Vmax 8.15e-05 ± 4.2e-06 mol s^-1 g^-1, Km(L-Aspartate) 0.003238 ± 0.000143 M

Reaction: Oxaloacetate + L-Arogenate <-> L-Aspartate + Prephenate (SABIO-RK)